Target: MMS19
Organism: Homo sapiens
Identifier: Q96T76
Protein name: MMS19 nucleotide excision repair protein homolog

Regulation collected from pathway and interaction resources:
1. MYCN (N-myc proto-oncogene protein) induces transcription of MMS19 [HTRI, HTRIdb, DoRothEA confidence D; PMID 16093321]
2. Binding partners, no direction known: CIAO1 [HINT, IntAct, SPIKE; PMID 17353931, 23585563, 28178521, 33961781, 21516116, 17145710]; CIAO2B [HINT, IntAct; PMID 23585563, 28178521, 33961781]; ERCC2 [HINT, IntAct; PMID 23585563, 28178521]; NCOA3 [HPRD, Lit-BM-17; PMID 11279242]; RTEL1 [HINT, IntAct; PMID 23585563, 28178521]

Intercellular roles and location: intracellular